One subsystem of Haecon_GEMv05, a genome-scale metabolic model of Haemonchus contortus: 47 reactions and 44 genes.

reaction | equation | compartment | EC | gene rule | PMID
L-Valine:2-oxoglutarate aminotransferase | AKG + valine → 3-methyl-2-oxobutyrate + glutamate | cytosol | 2.6.1.42 | V3C99_017359 | -
Formation of 2-Hydroxy-Isovalerate | 3-methyl-2-oxobutyrate + H+ + NADH ⇌ NAD+ + 2-Hydroxy-Isovalerate | cytosol | 1.1.1.27 | V3C99_013569 or V3C99_013570 or V3C99_014480 | 1429566
L-Leucine:2-oxoglutarate aminotransferase | AKG + isoleucine → 2-oxo-3-methylvalerate + glutamate | cytosol | 2.6.1.42 | V3C99_017359 | -
Formation of 2-Hydroxy-3-Methyl-Valerate | 2-oxo-3-methylvalerate + H+ + NADH ⇌ NAD+ + 2-Hydroxy-3-Methyl-Valerate | cytosol | 1.1.1.27 | V3C99_013569 or V3C99_013570 or V3C99_014480 | 1429566
(S)-Methylmalonate semialdehyde:NAD+ oxidoreductase | 2-methyl-3-oxopropanoate + H2O + NAD+ → 2 H+ + methylmalonate + NADH | cytosol | 1.2.1.3 | V3C99_001141 or V3C99_001712 or V3C99_013685 or V3C99_013686 | 10947204, 10989432, 1527093, 16683190, 8120000, 8155713, 8634152, 9787093
L-Leucine:2-oxoglutarate aminotransferase | AKG + leucine → 4-methyl-2-oxopentanoate + glutamate | cytosol | 2.6.1.42, 2.6.1.6 | V3C99_017359 | -
MAR06925 | 4-methyl-2-oxopentanoate + H+ + NADH ⇌ alpha-hydroxyisocaproic acid + NAD+ | cytosol | 1.1.1.- | V3C99_000626 or V3C99_003719 or V3C99_003720 or V3C99_006736 or V3C99_007365 or V3C99_007366 or V3C99_007367 or V3C99_007720 or V3C99_007878 or V3C99_010602 or V3C99_013074 or V3C99_015227 or V3C99_015458 or V3C99_015840 or V3C99_019223 | 6434570, 6688766
MAR06927 | 2-methylglutaconic acid + CoA + H+ ⇌ 2-methylglutaconyl-CoA + H2O | mitochondria | 6.4.1.4 | V3C99_009686 | 7059658
MAR06926 | 2-methylglutaconyl-CoA + ADP + H+ + Pi ⇌ ATP + HCO3- + tiglyl-CoA | mitochondria | 6.4.1.4 | V3C99_009686 | 7059658
propanoyl-CoA:carbon-dioxide ligase (ADP-forming) | ATP + HCO3- + propanoyl-CoA → ADP + H+ + methylmalonyl-CoA + Pi | mitochondria | 6.4.1.3 | V3C99_012882 and V3C99_018898 | 2740237, 6765947
(S)-methylmalonyl-CoA carboxy-lyase (propanoyl-CoA-forming) | H+ + methylmalonyl-CoA → CO2 + propanoyl-CoA | mitochondria | 4.1.1.9 | V3C99_005741 | -
Propionyladenylate:CoA propionyltransferase | AMP + H+ + propanoyl-CoA ⇌ CoA + propinol adenylate | mitochondria | 6.2.1.1, 6.2.1.17 | V3C99_001327 | 10843999, 1924964, 2009071, 2884217, 7341659
(S)-Methylmalonyl Coenzyme A Hydrolase | H2O + methylmalonyl-CoA ⇌ CoA + H+ + methylmalonate | mitochondria | 3.1.2.17 | - | 3071714, 6885824
(S)-Methylmalonyl-CoA hydrolase | CoA + H+ + methylmalonate → (R)-methylmalonyl-CoA + H2O | mitochondria | 3.1.2.17, 1.2.1.18 | V3C99_011242 | 3071714, 6885824
(R)-Methylmalonyl-CoA CoA-carbonylmutase | (R)-methylmalonyl-CoA → succinyl-CoA | mitochondria | 5.4.99.2 | V3C99_002457 | 2453061, 6124211, 9285782
3-Methylcrotonoyl-CoA:carbon-dioxide ligase (ADP-forming) | 3-methylcrotonyl-CoA + ATP + HCO3- → 3-methylglutaconyl-CoA + ADP + H+ + Pi | mitochondria | 6.4.1.4 | V3C99_009686 | 11401427
(S)-3-Hydroxy-3-methylglutaryl-CoA hydro-lyase (trans-3-methylglutaconyl-CoA-forming) | 3-methylglutaconyl-CoA + H2O ⇌ HMG-CoA | mitochondria | 4.2.1.18 | V3C99_008624 | 3071703
Formation of 3-Methyl-Glutaconate | 3-methylglutaconyl-CoA + H2O → CoA + H+ + 3-Methyl-Glutaconate | mitochondria | - | - | 7603789
(2S,3S)-3-Hydroxy-2-methylbutanoyl-CoA hydro-liase | H2O + tiglyl-CoA → (S)-3-hydroxy-2-methylbutyryl-CoA | mitochondria | 4.2.1.17 | V3C99_004001 | 10671535, 12467702
(2S,3S)-3-hydroxy-2-methylbutanoyl-CoA:NAD+ oxidoreductase | (S)-3-hydroxy-2-methylbutyryl-CoA + NAD+ ⇌ 2-methylacetoacetyl-CoA + H+ + NADH | mitochondria | 1.1.1.178, 1.1.1.35 | V3C99_009075 or V3C99_018939 | 10329704, 7639524, 8687463
acetyl-CoA:propanoyl-CoA 2-C-acetyltransferase | 2-methylacetoacetyl-CoA + CoA → acetyl-CoA + propanoyl-CoA | mitochondria | 2.3.1.16 | V3C99_000507 and V3C99_002456 and V3C99_005832 | 10064897, 1121274, 15043762, 2575092, 6378901, 7958339
Acetylation of Isoleucine | acetyl-CoA + isoleucine → CoA + H+ + Acetyl Isoleucine (Chemspider Id: 9964364) | mitochondria | - | - | 24816252
Acetylation of Leucine | acetyl-CoA + leucine → CoA + H+ + N-Acetylleucine | mitochondria | - | - | 24816252
Formation of 2-Methyl-3-Hydroxy-Butyrate | (S)-3-hydroxy-2-methylbutyryl-CoA + H2O → CoA + H+ + 2-Methyl-3-Hydroxy-Butyrate | mitochondria | - | - | 10755375, 1861461, 8487503
(S)-3-Hydroxyisobutyryl-CoA hydro-lyase | H2O + methacrylyl-CoA → 3-hydroxyisobutyryl-CoA | mitochondria | 4.2.1.17 | V3C99_004001 | 10671535, 12467702
3-Hydroxy-2-methylpropanoyl-CoA hydrolase | 3-hydroxyisobutyryl-CoA + H2O → 3-hydroxyisobutyrate + CoA + H+ | mitochondria | 3.1.2.4 | V3C99_000787 | 11580916, 8188708, 8824301
3-Hydroxy-2-methylpropanoate:NAD+ oxidoreductase | 3-hydroxyisobutyrate + NAD+ → 2-methyl-3-oxopropanoate + H+ + NADH | mitochondria | 1.1.1.31, 1.1.1.35 | V3C99_001756 or V3C99_009075 or V3C99_018939 | 10329704, 10989433, 16466957, 16794601, 6773478, 8313870, 8687463
MAR03761 | 2-methyl-3-oxopropanoate + CoA + NAD+ → (R)-methylmalonyl-CoA + H+ + NADH | mitochondria | 1.2.1.18 | V3C99_011242 | 10989432, 2768248
2-Methyl-3-oxopropanoate:NAD+ oxidoreductase (CoA-propanoylating) | 2-methyl-3-oxopropanoate + CoA + NAD+ → CO2 + NADH + propanoyl-CoA | mitochondria | 1.2.1.27 | V3C99_011242 | 10989432, 1527093, 2768248, 8120000
L-3-amino-isobutanoate:2-oxoglutarate aminotransferase | 2-methyl-3-oxopropanoate + glutamate ⇌ AKG + L-3-amino-isobutanoate | mitochondria | 2.6.1.22 | V3C99_008139 | -
MAR03792 | 2-methyl-3-oxopropanoate + glutamate ⇌ AKG + D-3-amino-isobutanoate | mitochondria | 2.6.1.22, 2.6.1.40 | V3C99_004601 or V3C99_008139 | 5773299
(S)-Methylmalonate semialdehyde:NAD+ oxidoreductase | 2-methyl-3-oxopropanoate + H2O + NAD+ → 2 H+ + methylmalonate + NADH | mitochondria | 1.2.1.3, 1.2.3.1 | V3C99_001141 or V3C99_001712 or V3C99_013685 or V3C99_013686 | 10947204, 10989432, 1527093, 16683190, 8120000, 8155713, 8634152, 9787093
Methylmalonyl Coenzyme A Decarboxylase | H+ + methylmalonyl-CoA → CO2 + propanoyl-CoA | cytosol | 4.1.1.9 | V3C99_005741 | 12123667, 12955715
Methylmalonyl Coenzyme A Decarboxylase, Peroxisomal | H+ + methylmalonyl-CoA → CO2 + propanoyl-CoA | peroxisome | 4.1.1.9 | V3C99_005741 | 12123667, 12955715
Glycine N-Acyltransferase, Phenylacetate | glycine + phenylacetyl-CoA → CoA + H+ + Phenylacetylglycine_phacgly | cytosol | 2.3.1.13 | - | -
Formation of 3-Hydroxy-3-Methyl-Glutarate | H2O + HMG-CoA → CoA + H+ + 3-Hydroxy-3-Methyl-Glutarate | cytosol | - | - | 11755680, 20470824
Formation of 3-Methyl-Glutarate | H+ + NADPH + 3-Methyl-Glutaconate → NADP+ + 3-Methyl-Glutarate | cytosol | - | - | 20882351, 21050883
Formation of 3-Hydroxy-Isovalerate | H2O + 3-Hydroxyisovaleryl Coenzyme A → CoA + H+ + 3-Hydroxyisovaleric Acid | mitochondria | - | - | 4684367, 7116632
2-methylpropanoyl-CoA:enzyme N6-(dihydrolipoyl)lysine S-(2-methylpropanoyl)transferase | CoA + S-(2-methylpropanoyl)-dihydrolipoamide ⇌ dihydrolipoamide + isobutyryl-CoA | mitochondria | 2.3.1.168 | V3C99_012238 | 9665099, 2699399
(S)-3-Methyl-2-oxopentanoate:[dihydrolipoyllysine-residue (2-methylpropanoyl)transferase] lipoyllysine 2-oxidoreductase (decarboxylating, acceptor-2-methylpropanoylating) | lipoamide + 2-(2-methyl-1-hydroxybutyl)thiamine diphosphate → S-(2-methylbutanoyl)-dihydrolipoamide + thiamin-PP | mitochondria | 1.2.4.4 | V3C99_000751 and V3C99_003430 and V3C99_012238 | 11839747, 12387880, 15576032
(S)-2-methylbutanoyl-CoA:enzyme N6-(dihydrolipoyl)lysine S-(2-methylbutanoyl)transferase | CoA + S-(2-methylbutanoyl)-dihydrolipoamide → 2-methylbutyryl-CoA + dihydrolipoamide | mitochondria | 2.3.1.168 | V3C99_012238 | 1943690
MAR20174 | 3-methyl-2-oxobutyrate + H+ + thiamin-PP → CO2 + 2-(2-methyl-1-hydroxypropyl)thiamine diphosphate | mitochondria | 1.2.4.4 | V3C99_000751 and V3C99_003430 | 29752936
3-methyl-2-oxobutanoate:[dihydrolipoyllysine-residue (2-methylpropanoyl)transferase] lipoyllysine 2-oxidoreductase (decarboxylating, acceptor-2-methylpropanoylating) | lipoamide + 2-(2-methyl-1-hydroxypropyl)thiamine diphosphate → S-(2-methylpropanoyl)-dihydrolipoamide + thiamin-PP | mitochondria | 1.2.4.4 | V3C99_000751 and V3C99_003430 and V3C99_012238 | 11839747, 12387880, 15576032
MAR20175 | 2-oxo-3-methylvalerate + H+ + thiamin-PP → CO2 + 2-(2-methyl-1-hydroxybutyl)thiamine diphosphate | mitochondria | 1.2.4.4 | V3C99_000751 and V3C99_003430 | 29752936
MAR20176 | 4-methyl-2-oxopentanoate + H+ + thiamin-PP → CO2 + 2-(3-methyl-1-hydroxybutyl)thiamine diphosphate | mitochondria | 1.2.4.4 | V3C99_000751 and V3C99_003430 | 29752936
4-methyl-2-oxopentanoate:[dihydrolipoyllysine-residue (2-methylpropanoyl)transferase] lipoyllysine 2-oxidoreductase (decarboxylating, acceptor-2-methylpropanoylating) | lipoamide + 2-(3-methyl-1-hydroxybutyl)thiamine diphosphate → S-(3-methylbutanoyl)-dihydrolipoamide + thiamin-PP | mitochondria | 1.2.4.4 | V3C99_000751 and V3C99_003430 and V3C99_012238 | 11839747, 12387880, 15576032
3-methylbutanoyl-CoA:enzyme N6-(dihydrolipoyl)lysine S-(3-methylbutanoyl)transferase | CoA + S-(3-methylbutanoyl)-dihydrolipoamide → dihydrolipoamide + isovaleryl-CoA | mitochondria | 2.3.1.168 | V3C99_012238 | 1943690

Genes: V3C99_000507, V3C99_002456, V3C99_005832, V3C99_012882, V3C99_018898, V3C99_002457, V3C99_017359, V3C99_001756, V3C99_009075, V3C99_018939, V3C99_011242, V3C99_001141, V3C99_001712, V3C99_013685, V3C99_013686, V3C99_012238, V3C99_000751, V3C99_003430, V3C99_000626, V3C99_003719, V3C99_003720, V3C99_006736, V3C99_007365, V3C99_007366, V3C99_007367, V3C99_007720, V3C99_007878, V3C99_010602, V3C99_013074, V3C99_015227, V3C99_015458, V3C99_015840, V3C99_019223, V3C99_009686, V3C99_008139, V3C99_005741, V3C99_004001, V3C99_000787, V3C99_008624, V3C99_004601, V3C99_001327, V3C99_013569, V3C99_013570, V3C99_014480

Subsystem: Valine, leucine, and isoleucine metabolism